Reaction: phylloquinone (MNXM1364296) + a protein with reduced L-cysteine residues (MNXM727801) = phylloquinol (MNXM1364297) + a protein with a disulfide bond (MNXM727799)
Mass and charge balanced.
Compounds:
- phylloquinone (MNXM1364296; chebi:18067), C31H46O2, charge 0, SMILES CC1=C(C/C=C(\C)CCC[C@H](C)CCC[C@H](C)CCCC(C)C)C(=O)C2=C(C=CC=C2)C1=O
- a protein with reduced L-cysteine residues (MNXM727801; metacycM:Protein-Red-Disulfides), C6H11N3O2S2*3, charge 0, SMILES [*]N[C@@H](CS)C(=O)N[*]N[C@@H](CS)C([*])=O
- phylloquinol (MNXM1364297; chebi:28433), C31H48O2, charge 0, SMILES CC1=C(C/C=C(\C)CCC[C@H](C)CCC[C@H](C)CCCC(C)C)C(O)=C2C=CC=CC2=C1O
- a protein with a disulfide bond (MNXM727799; metacycM:Protein-Ox-Disulfides), C6H9N3O2S2*3, charge 0, SMILES [*]N[C@H]1CSSC[C@@H](C([*])=O)N[*]NC1=O

The same reaction in each source database:
- MetaCyc: phylloquinol + a protein with a disulfide bond <= phylloquinone + a protein with reduced L-cysteine residues

Names: vitamin-K-epoxide reductase (warfarin-sensitive)
EC numbers: 1.17.4.4 (vitamin-K-epoxide reductase (warfarin-sensitive))
Source identifiers: MetaCyc RXN-19672
MetaNetX MNXR164405
